Disease: lung cancer
Organism: Mus musculus
Source: PhosphoSitePlus disease-associated sites

Proteins with increased modification (1):
- Shc1 (src homology 2 domain-containing transforming protein C1): Y239-p increased; Y313-p increased; Y240-p increased; PMID 23277357

Proteins with other changes (3):
- Ccne1 (cyclin E1): T393-p mutation of site (experimental mutation of site to alanine increased tumorigenesis in p53 knockout mice and susceptibility to Ras-induced lung cancer); PMID 16023597
- Ptk2 (PTK2 protein tyrosine kinase 2): Y956-p mutation of site (regulates metastasis and invasion); PMID 18606490
- Stat1 (signal transducer and activator of transcription 1): Y701-p ; PMID 18941537
